Target: ACP6
Organism: Homo sapiens
Identifier: Q9NPH0
Protein name: Lysophosphatidic acid phosphatase type 6

Regulation collected from pathway and interaction resources:
- AR (Androgen receptor) regulates transcription of ACP6 [HTRIdb; PMID 20610535]
- Binding partners, no direction known: GNG7 [HPRD, SPIKE; PMID 16169070]; SLC35F6 [HPRD, SPIKE; PMID 16169070]

Intercellular roles and location: extracellular, intracellular